Iron-sulfur cluster biosynthesis in Salmonella newport (strain SL254)

Class: Cofactor biosynthesis

Member: Cysteine desulfurase IscS, gene iscS (SNSL254_A2742), UniProt B4T0S2, EC 2.8.1.7
  (sulfur carrier)-H + L-cysteine = (sulfur carrier)-SH + L-alanine [RHEA:43892]
  Cofactors: pyridoxal 5'-phosphate
  Location: Cytoplasm
  Evidence for the pathway: by sequence model
Member: Cysteine desulfuration protein SufE, gene sufE (SNSL254_A1487), UniProt B4T4R7
  Location: Cytoplasm
  Function: Participates in cysteine desulfuration mediated by SufS. Cysteine desulfuration mobilizes sulfur from L-cysteine to yield L-alanine and constitutes an essential step in sulfur metabolism for biosynthesis of a variety of sulfur-containing biomolecules. Functions as a sulfur acceptor for SufS, by mediating the direct transfer of the sulfur atom from the S-sulfanylcysteine of SufS, an intermediate product of cysteine desulfuration process.
  Evidence for the pathway: by sequence model
Member: Cysteine desulfurase, gene sufS (SNSL254_A1486), UniProt B4T4R6, EC 2.8.1.7, 4.4.1.16
  (sulfur carrier)-H + L-cysteine = (sulfur carrier)-SH + L-alanine [RHEA:43892]
  L-selenocysteine + AH2 = hydrogenselenide + L-alanine + A + H(+) [RHEA:11632]
  Cofactors: pyridoxal 5'-phosphate
  Location: Cytoplasm
  Evidence for the pathway: by sequence model
